Pathway figure: Functional heterogeneity of TAMs across BRCA subtypes
Paper: The puppet master in the breast cancer “microecological community”: spatial and metabolic regulation of macrophage heterogeneity. Hao Wu, et al. Mol Cancer. 2026;25(NA). PMC13235216, F3
Possible Homo sapiens genes, matched automatically to the figure's text: TAM, CXCR4, BMP2, CCL2, MMP11, OTUD5, CCL22, CXCL12, EGFR, CCR2, CCR4, CBX5, SRC, STAT3, SMAD3, MTOR, SOX2, NANOG, MMP9

Caption: Functional heterogeneity of TAMs across BRCA subtypes. TAMs interact differently with each BRCA subtype through subtype-specific molecular pathways. In the luminal BC cell overlap, TAM secrete BMP-2 or CCL12, binding with BMPR and CCR2 respectively, further activating PI3K/p-AKT/mTOR signaling; furthermore, CXCL12 from the TME bind with CXCR4 of TAM membrane, activating MAPK signaling. In HER2+ BC cell overlap, TAM-secreted IL-8 activates the Src/STAT3/ERK1/2 signaling pathway, and TAM-derived factors, such as matrix metalloproteinase 11 (MMP11), activate ERK1/2-JNK phosphorylation and up-regulate MMP9 via the CCR2 signaling axis. In TNBC cell overlap, TAMs secrete CCL22 and activate CCR4 signaling in hypoxic microenvironments, secrete IL-10 and IL-6 to activate the JAK2/STAT3 axis, and promote EMT and cell migration through pathways involving YAP1, MCP-1/CCR2
